Curated chemical-gene interactions, Comparative Toxicogenomics Database
Organism: Rattus norvegicus

Effects on cell and tissue processes:
- [Triclosan affects metabolic process] which results in increased abundance of the compound, in Cecum (PMID 38052405)

Compound: acetylleucine (MeSH C088117)
